Automatic matches of the figure's words to Homo sapiens gene names (unchecked): LRP5, LRP6, RHOA, SMAD7, FZD4, SOX9, DVL1, SMAD2, SMAD3, SMAD4, NOX4

Caption: Molecular and cellular mechanisms of TGF-β signaling pathway in GO. TGF-β exerts its multifaceted effects on fibrosis and inflammation through both canonical and non-canonical signaling pathways. It binds to TGFR2, subsequently activating TGFR1. In the canonical pathway, TGFR1 phosphorylates Smad2 and Smad3, enabling their complex formation with Smad4. This complex then translocates to the nucleus, initiating transcription of fibrogenic genes. In non-canonical signaling pathways, TGF-β promotes fibrosis and ECM deposition by activating mitogen-activated protein kinase (MAPK) pathways, phosphoinositide 3-kinase (PI3K) pathways, RhoA-GTPase pathways, Wnt/β-catenin pathways, and NOX4 pathways. In the MAPK pathways, phosphorylated p38/JNK also interacts with the canonical pathway by activating Smad2 and Smad3, c-Jun, and AP-1. Additionally, in the Wnt/β-catenin pathway, Wnt ligands bind to the FZD and LRP5/6 receptors, leading to increased levels of β-catenin. β-catenin then translocates to the nucleus to induce target gene expression. The blue arrow indicates an activating effect, while the red T-bar signifies an inhibitory effect
Paper: A Review of Pathophysiology and Therapeutic Strategies Targeting TGF-β in Graves’ Ophthalmopathy. Hsin-Ho Chang, et al. Cells. 2024 Sep;13(17). PMC11393989, F1
Pathway figure: Molecular and cellular mechanisms of TGFB signaling pathway in GO
